EC 2.4.1.35: phenol beta-glucosyltransferase (BRENDA)
Synonyms: glucosyltransferase, uridine diphospho-, phenol-beta-D-glucosyltransferase, UDP glucosyltransferase, UDP-glucose glucosyltransferase, UDP-glucose:glucosyltransferase, UDP-glucosyltransferase, uridine diphosphoglucosyltransferase
KEGG pathways: Biosynthesis of secondary metabolites; Flavone and flavonol biosynthesis; Isoflavonoid biosynthesis; Starch and sucrose metabolism; Tyrosine metabolism
MetaCyc pathways: cinnamate esters biosynthesis; coumarin biosynthesis (via 2-coumarate); flavonol acylglucoside biosynthesis III - quercetin derivatives; formononetin conjugates interconversion; luteolin glycosides biosynthesis; phenolic malonylglucosides biosynthesis; phenylethanol glycoconjugate biosynthesis; phenylpropanoid volatiles glycoconjugation (tomato); quercetin gentiotetraside biosynthesis; quercetin glucoside biosynthesis (Allium); quercetin glycoside biosynthesis (Arabidopsis); quercetin triglucoside biosynthesis; rutin biosynthesis; salidroside biosynthesis; superpathway of scopolin and esculin biosynthesis
BRENDA pathways: tyrosine metabolism

Dutton, G.J. Uridine diphosphate glucose and the synthesis of phenolic glucosides by mollusks (1966), Arch. Biochem. Biophys., 116, 399-405.
Organisms: Arion ater, Helix pomatia
Substrates and products: UDPglucose + 2-aminophenol -> UDP + 2-aminophenyl beta-D-glucoside (specific for UDPglucose, not replaceable by ADPglucose, CDPglucose, or TDPglucose) [Helix pomatia, Arion ater]; UDPglucose + p-nitrophenol -> UDP + p-nitrophenyl beta-D-glucoside [Helix pomatia, Arion ater]
Metals and ions: Mg2+ (1.5-15 mM results in 40% activation) [Arion ater]
Localisation: particle-bound [Arion ater]
Source tissue: crop [Helix pomatia, Arion ater]; digestive gland [Helix pomatia, Arion ater]; not in skin [Helix pomatia, Arion ater]; stomach [Helix pomatia, Arion ater]
pH optimum: 8-8.5 (UDPglucose + 4-nitrophenol) [Arion ater]; 9.3 (UDPglucose + 2-aminophenol) [Arion ater]
Temperature optimum: 37 °C [Arion ater]
Storage: -15°C, 2 days stable [Arion ater]

Morello, A.; Repetto, Y. UDP-glucosyltransferase activity of housefly microsomal fraction (1979), Biochem. J., 177, 809-812.
Organisms: Musca domestica
Protein: phenobarbital induced
Substrates and products: UDPglucose + p-nitrophenol -> UDP + p-nitrophenyl beta-D-glucoside
Metals and ions: Mg2+ (0.17 mM activate)
Activators (+): Triton X-100 (0.8%, activation)

Keil, U.; Schreier, P. Purification and partial characterization of UDP-glucose:phenol-beta-D-glucosyltransferase from papaya fruit (1989), Phytochemistry, 28, 2281-2284.
Organisms: Carica papaya
Protein: papaya
Substrates and products: UDP-glucose + 4-hydroxyphenylethanol -> UDP + 4-hydroxyphenylethyl beta-D-glucoside; UDPglucose + 2-phenylethanol -> UDP + 2-phenylethyl beta-D-glucoside; UDPglucose + benzyl alcohol -> UDP + benzyl beta-D-glucoside; UDPglucose + p-nitrophenol -> UDP + p-nitrophenyl beta-D-glucoside; UDPglucose + phenol -> UDP + phenyl beta-D-glucoside
Metals and ions: Mg2+
Inhibitors (-): Ag+; Cu2+; Hg2+; UDP
KM: 0.07 mM for 4-nitrophenol; 0.17 mM for UDPglucose
Source tissue: fruit
Subunits: dimer (alpha2, 2 * 28000, SDS-PAGE)
Molecular weight: 28000 Da (alpha2, 2 * 28000, SDS-PAGE); 56000 Da (gel filtration)
pH range: 5.3-10.4 (less than half-maximal activity above and below)
Temperature optimum: 50 °C
pH stability: 8 (half-life 5 days)

Stölzel, G.; Pommer, U.; Hartung, J.; Gräser, H. Employment of high-performance liquid chromatography for the determination of uridine-5'-diphosphoglucose:phenol-beta-D-glucosyltransferase activity in vitro by use of partially purified enzyme from plants Beta vulgaris ssp. rapacea var. altissima Döll (1983), J. Chromatogr., 280, 331-342.
Organisms: Beta vulgaris
Protein: sugar beet
Substrates and products: UDPglucose + 4-hydroxybenzoic acid methyl ester -> UDP + 4-beta-D-glucopyranosyloxy-benzoic acid methyl ester
Localisation: microsome
Source tissue: plant (young state)
pH optimum: 7
Purification: partial

Senanayake, N.D.; Northcote, D.H. A transglucosylase that forms soluble glucosides found in membranes of a haptophycean alge (1979), Phytochemistry, 18, 741-748.
Organisms: Prymnesium chiton
Protein: marine unicellular alga
Localisation: endoplasmic reticulum
pH optimum: 7.5
Temperature optimum: 15 °C

Storm, D.L.; Hassid, W.Z. Partial purification and properties of a beta-D-glucosyltransferase occuring in germinating Phaseolus aureus seeds (1974), Plant Physiol., 54, 840-845.
Organisms: Vigna radiata var. radiata
Protein: mung bean
Substrates and products: overview: acceptors for D-glucose; UDPglucose + butyl alcohol -> UDP + butyl beta-D-glucoside; UDPglucose + phenol -> UDP + phenyl beta-D-glucoside
Metals and ions: Mg2+ (slight stimulation)
Inhibitors (-): Co2+; EDTA (at 10 mM, partially); Fe2+; Mn2+; p-chloromercuribenzene sulfonate; Zn2+ (10 mM, strong)
Source tissue: seed (germinating)
Molecular weight: 62000 Da (gel filtration)
Stability: dithiothreitol stabilizes
Purification: partial

Ahmad, S.A.; Hopkins, T.L. Phenol beta-glucosyltransferases in six species of insects: Properties and tissue localization (1993), Comp. Biochem. Physiol. B, 104B, 515-519.
Organisms: Agrotis ipsilon, Manduca sexta, Melanoplus sanguinipes, Periplaneta americana, Tenebrio molitor, Tribolium confusum
Substrates and products: ADP-glucose + p-nitrophenol -> ADP + p-nitrophenyl beta-D-glucoside [Tenebrio molitor, Manduca sexta, Periplaneta americana, Tribolium confusum, Melanoplus sanguinipes]; CDP-glucose + p-nitrophenol -> CDP + p-nitrophenyl beta-D-glucoside [Tenebrio molitor, Manduca sexta, Periplaneta americana, Tribolium confusum, Agrotis ipsilon, Melanoplus sanguinipes]; dTDP-glucose + p-nitrophenol -> dTDP + p-nitrophenyl beta-D-glucoside [Tenebrio molitor, Manduca sexta, Periplaneta americana, Tribolium confusum, Agrotis ipsilon, Melanoplus sanguinipes]; GDP-glucose + p-nitrophenol -> GDP + p-nitrophenyl beta-D-glucoside [Tenebrio molitor, Manduca sexta, Periplaneta americana, Tribolium confusum, Agrotis ipsilon, Melanoplus sanguinipes]; UDPglucose + 4-hydroxycoumarine -> UDP + 4-hydroxycoumaryl beta-D-glucoside [Tenebrio molitor, Manduca sexta, Periplaneta americana, Tribolium confusum, Agrotis ipsilon, Melanoplus sanguinipes]; UDPglucose + catechol -> UDP + 2-(beta-D-glucopyranosyloxy)phenol [Manduca sexta, Periplaneta americana]; UDPglucose + guaiacol -> UDP + 2-methoxyphenyl beta-D-glucoside [Tenebrio molitor, Manduca sexta, Periplaneta americana, Tribolium confusum, Agrotis ipsilon, Melanoplus sanguinipes]; UDPglucose + hydroquinone -> UDP + 4-beta-D-glucopyranosyloxyphenol [Manduca sexta, Periplaneta americana]; UDPglucose + p-methoxyphenol -> UDP + p-methoxyphenyl beta-D-glucoside [Manduca sexta, Tribolium confusum]; UDPglucose + p-nitrophenol -> UDP + p-nitrophenyl beta-D-glucoside [Tenebrio molitor, Manduca sexta, Periplaneta americana, Tribolium confusum, Agrotis ipsilon, Melanoplus sanguinipes]; UDPglucose + phenol -> UDP + phenyl beta-D-glucoside [Tenebrio molitor, Manduca sexta]; UDPglucose + quercetin -> ? [Manduca sexta, Periplaneta americana, Tribolium confusum, Melanoplus sanguinipes]; UDPglucose + salicyl alcohol -> ? [Tribolium confusum]; UDPglucose + salicyl aldehyde -> UDP + 2-(beta-D-glucopyranosyloxy)benzaldehyde [Periplaneta americana, Tribolium confusum, Melanoplus sanguinipes]; UDPglucose + scopoletin -> UDP + scopoletin beta-D-glucoside [Manduca sexta, Periplaneta americana, Tribolium confusum]; UDPglucose + umbelliferone -> UDP + umbelliferyl beta-D-glucoside [Manduca sexta, Periplaneta americana]; UDPglucose + vanillin -> UDP + 4-beta-D-glucopyranosyloxy 3-methoxybenzaldehyde [Manduca sexta, Periplaneta americana, Tribolium confusum, Agrotis ipsilon, Melanoplus sanguinipes]; UDPglucuronic acid + p-nitrophenol -> dTDP + p-nitrophenyl beta-D-glucuronic acid [Manduca sexta, Periplaneta americana, Tribolium confusum, Melanoplus sanguinipes]
Specific activity: 0.00002 µmol/min/mg (midgut, 4-hydroxycoumarin as substrate) [Periplaneta americana]; 0.00006 µmol/min/mg (labial gland, 4-hydroxycoumarin as substrate) [Manduca sexta]; 0.0001 µmol/min/mg (fat body, 4-hydroxycoumarin as substrate) [Periplaneta americana]; 0.0001 µmol/min/mg (fat body and midgut, 4-hydroxycoumarin as substrate) [Tenebrio molitor]; 0.0001 µmol/min/mg (midgut, 4-hydroxycoumarin as substrate) [Agrotis ipsilon]; 0.0002 µmol/min/mg (epidermis plus muscles, p-nitrophenol as substrate) [Tenebrio molitor]; 0.0002 µmol/min/mg (whole insect, 4-hydroxycoumarin as substrate) [Tribolium confusum]; 0.0003 µmol/min/mg (labial glands, p-nitrophenol as substrate) [Agrotis ipsilon]; 0.0003 µmol/min/mg (labial glands, quercetin as substrate) [Manduca sexta]; 0.0004 µmol/min/mg (fat body, umbelliferone as substrate) [Periplaneta americana]; 0.0005 µmol/min/mg (epidermis plus muscles, p-nitrophenol as substrate) [Manduca sexta]; 0.0006 µmol/min/mg (whole gut, p-nitrophenol as substrate) [Tenebrio molitor]; 0.0009 µmol/min/mg (midgut, guaiacol as substrate) [Periplaneta americana]; 0.001 µmol/min/mg (fat body, 4-hydroxycoumarin as substrate) [Agrotis ipsilon]; 0.0011 µmol/min/mg (ovaries, p-nitrophenol as substrate) [Melanoplus sanguinipes]; 0.0011 µmol/min/mg (fat body p-nitrophenol as substrate) [Periplaneta americana]; 0.0012 µmol/min/mg (fat body, guaiacol as substrate) [Periplaneta americana]; 0.0012 µmol/min/mg (whole insect, guaiacol or scopoletin as substrate) [Tribolium confusum]; 0.0013 µmol/min/mg (fat body, p-nitrophenol as substrate) [Tenebrio molitor]; 0.0013 µmol/min/mg (fat body, salicylaldehyde as substrate) [Periplaneta americana]; 0.0013 µmol/min/mg (whole insect, phenol as substrate) [Tribolium confusum]; 0.0014 µmol/min/mg (whole insect, salicylaldehyde as substrate) [Tribolium confusum]; 0.0015 µmol/min/mg (labial glands, scopoletin as substrate) [Manduca sexta]; 0.0015 µmol/min/mg (fat body and midgut, 4-hydroxycoumarine as substrate) [Melanoplus sanguinipes]; 0.0017 µmol/min/mg (whole insect, p-nitrophenol as substrate) [Tribolium confusum]; 0.0018 µmol/min/mg (whole insect, quercitin as substrate) [Tribolium confusum]; 0.0019 µmol/min/mg (whole gut, guaiacol as substrate) [Tenebrio molitor]; 0.0023 µmol/min/mg (whole insect, vanillin as substrate) [Tribolium confusum]; 0.0027 µmol/min/mg (fat body, vanillin as substrate) [Periplaneta americana]; 0.0028 µmol/min/mg (fat body, guaiacol as substrate) [Tenebrio molitor]; 0.0028 µmol/min/mg (midgut, quercetin as substrate) [Melanoplus sanguinipes]; 0.0031 µmol/min/mg (hindgut, p-nitrophenol as substrate) [Manduca sexta]; 0.0031 µmol/min/mg (labial glands, umbelliferone as substrate) [Manduca sexta]; 0.0032 µmol/min/mg (whole insect, p-methoxyphenol as substrate) [Tribolium confusum]; 0.0034 µmol/min/mg (fat body, hydroquinone as substrate) [Periplaneta americana]; 0.0038 µmol/min/mg (labial glands, p-methoxyphenol as substrate) [Manduca sexta]; 0.004 µmol/min/mg (midgut, p-nitrophenol as substrate) [Manduca sexta]; 0.0043 µmol/min/mg (fat body, quercitin as substrate) [Melanoplus sanguinipes]; 0.0045 µmol/min/mg (labial glands, phenol as substrate) [Manduca sexta]; 0.0053 µmol/min/mg (accessory gland, p-nitrophenol as substrate) [Melanoplus sanguinipes]; 0.0066 µmol/min/mg (fat body, p-nitrophenol as substrate) [Manduca sexta]; 0.0086 µmol/min/mg (midgut, p-nitrophenol as substrate) [Agrotis ipsilon]; 0.0092 µmol/min/mg (hindgut, p-nitrophenol as substrate) [Melanoplus sanguinipes]; 0.0094 µmol/min/mg (labial glands, guaiacol as substrate) [Manduca sexta]; 0.0122 µmol/min/mg (labial glands, p-nitrophenol as substrate) [Manduca sexta]; 0.0131 µmol/min/mg (fat body, guaiacol as substrate) [Agrotis ipsilon]; 0.0132 µmol/min/mg (malpighian tubules, p-nitrophenol as substrate) [Melanoplus sanguinipes]; 0.0133 µmol/min/mg (labial glands, catechol as substrate) [Manduca sexta]; 0.0136 µmol/min/mg (midgut, guaiacol as substrate) [Agrotis ipsilon]; 0.0138 µmol/min/mg (midgut, vanillin as substrate) [Agrotis ipsilon]
Specific activity: 0.0152 µmol/min/mg (labial glands, vanillin as substrate) [Manduca sexta]; 0.0162 µmol/min/mg (testes, p-nitrophenol as substrate) [Melanoplus sanguinipes]; 0.0198 µmol/min/mg (labial glands, hydroquinone as substrate) [Manduca sexta]; 0.0207 µmol/min/mg (fat body, vanillin as substrate) [Agrotis ipsilon]; 0.0214 µmol/min/mg (midgut, p-nitrophenol as substrate) [Melanoplus sanguinipes]; 0.0227 µmol/min/mg (fat body, salicylaldehyde as substrate) [Melanoplus sanguinipes]; 0.0241 µmol/min/mg (fat body, p-nitrophenol as substrate) [Agrotis ipsilon]; 0.0243 µmol/min/mg (fat body, p-nitrophenol as substrate) [Melanoplus sanguinipes]; 0.0285 µmol/min/mg (fat body, vanillin as substrate) [Melanoplus sanguinipes]; 0.0315 µmol/min/mg (fat body, guaiacol as substrate) [Melanoplus sanguinipes]
Source tissue: digestive gland [Tenebrio molitor, Manduca sexta, Periplaneta americana, Tribolium confusum, Agrotis ipsilon, Melanoplus sanguinipes]; epidermis [Tenebrio molitor, Manduca sexta, Periplaneta americana, Agrotis ipsilon, Melanoplus sanguinipes]; fat body [Tenebrio molitor, Manduca sexta, Periplaneta americana, Agrotis ipsilon, Melanoplus sanguinipes]; labial gland [Tenebrio molitor, Manduca sexta, Periplaneta americana, Agrotis ipsilon, Melanoplus sanguinipes]; malpighian tubule [Tenebrio molitor, Manduca sexta, Periplaneta americana, Agrotis ipsilon, Melanoplus sanguinipes]; muscle [Tenebrio molitor, Manduca sexta, Periplaneta americana, Agrotis ipsilon, Melanoplus sanguinipes]; ovary [Tenebrio molitor, Manduca sexta, Periplaneta americana, Agrotis ipsilon, Melanoplus sanguinipes]; testis [Melanoplus sanguinipes]

Mazel, A.; Levine, A. Induction of glucosyltransferase transcription and activity during superoxide-dependent cell death in arabidopsis plants (2002), Plant Physiol. Biochem., 40, 133-140.
Organisms: Arabidopsis thaliana
Source tissue: leaf
Temperature optimum: 30 °C (assay at)

Hong, Z.; Zhang, Z.; Olson, J.M.; Verma, D.P.S. A novel UDP-glucose transferase is part of the callose synthase complex and interacts with phragmoplastin at the forming cell plate (2001), Plant Cell, 13, 769-779.
Organisms: Arabidopsis sp.
Localisation: membrane (associated to)
Cloning: expression as GFP-UGT1 fusion protein in Escherichia coli

Luque, T.; Okano, K.; O'Reilly, D.R. Characterization of a novel silkworm (Bombyx mori) phenol UDP-glucosyltransferase (2002), Eur. J. Biochem., 269, 819-825.
Organisms: Bombyx mori
Protein: silkworm
Substrates and products: UDPglucose + (+)-isomenthol -> UDP + (+)-isomenthyl beta-D-glucoside; UDPglucose + (S)-citronellol -> UDP + (S)-citronellyl beta-D-glucoside; UDPglucose + alpha-naphthol -> UDP + alpha-naphthyl beta-D-glucoside; UDPglucose + eugenol -> UDP + eugenyl beta-D-glucoside; UDPglucose + guaiacol -> UDP + 2-methoxyphenyl beta-D-glucoside; UDPglucose + hydroquinone -> UDP + 4-beta-D-glucopyranosyloxyphenol; UDPglucose + naringenin -> ?; UDPglucose + p-coumaric acid -> UDP + 4-beta-D-glucopyranosyloxy-trans-cinnamic aicd; UDPglucose + p-hydroxybiphenyl -> UDP + p-hydroxybiphenyl beta-D-glucoside; UDPglucose + p-methoxyphenol -> UDP + p-methoxyphenyl beta-D-glucoside; UDPglucose + p-nitrophenol -> UDP + p-nitrophenyl beta-D-glucoside; UDPglucose + quercetin -> ?; UDPglucose + salicyl aldehyde -> UDP + 2-(beta-D-glucopyranosyloxy)benzaldehyde; UDPglucose + umbelliferone -> UDP + umbelliferyl beta-D-glucoside; UDPglucose + vanillin -> UDP + 4-beta-D-glucopyranosyloxy 3-methoxybenzaldehyde
Specific activity: 0.000002 µmol/min/mg ((+)-isomenthol as substrate); 0.000003 µmol/min/mg (S-(-)-beta-citronellol as substrate); 0.000004 µmol/min/mg (p-methoxyphenol as substrate); 0.000005 µmol/min/mg (umbelliferone or salicyl aldehyde as substrate); 0.000006 µmol/min/mg (guaiacol as substrate); 0.000008 µmol/min/mg (alpha-naphthol or hydroquinone as substrate); 0.000009 µmol/min/mg (eugenol as substrate); 0.000011 µmol/min/mg (vanillin as substrate); 0.000013 µmol/min/mg (p-coumaric acid as substrate); 0.00003 µmol/min/mg (p-nitrophenol as substrate); 0.00005 µmol/min/mg (quercitin as substrate); 0.00006 µmol/min/mg (p-hydroxybiphenyl as substrate); 0.00009 µmol/min/mg (naringenin as substrate)
Source tissue: digestive gland; fat body; hemocyte; integument; silk gland; testis
Cloning: expression in Spodoptera frugiperda SF21 insect cells

Nakajima, N.; Ishihara, K.; Hamada, H.; Yamane, S.Y.; Nakamura, K.; Furuya, T. Multi-enzymatic glucosylation using Eucalyptus UDP-glucosyltransferase coupled UDPglucose-fermentation by bakers' yeast (1999), Biosci. Biotechnol. Biochem., 63, 934-936.
Organisms: Eucalyptus perriniana
Substrates and products: UDPglucose + beta-thujaplicin -> UDP + beta-thujaplicin beta-D-monoglucoside (TDPglucose also acts as a glucose donor, but not ADPglucose, GDPglucose and CDPglucose; product: both products: 4-isopropyltropolone 2-O-beta-D-glucopyranoside and 6-isopropyltropolone 2-O-beta-D-glucopyranoside); UDPglucose + p-aminobenzoic acid -> ? (TDPglucose also acts as a glucose donor, but not ADPglucose, GDPglucose and CDPglucose)
Localisation: membrane
pH optimum: 7.5-7.8
Temperature optimum: 30 °C

Belyi, I.; Popoff, M.R.; Cianciotto, N.P. Purification and characterization of a UDP-glucosyltransferase produced by Legionella pneumophila (2003), Infect. Immun., 71, 181-186.
Organisms: Legionella pneumophila
Subunits: monomer (1 * 60000, SDS-PAGE)
Molecular weight: 60000 Da (gel filtration)
Cloning: expression in Escherichia coli

Mahoney, A.B.; Turco, S.J. Characterization of the glucosyltransferases that assemble the side chains of the indian Leishmania donovani lipophosphoglycan (1999), Arch. Biochem. Biophys., 372, 367-374.
Organisms: Leishmania donovani, Leishmania donovani Indian
Protein: Indian [Leishmania donovani, Leishmania donovani Indian]
Natural substrates and products: UDPglucose + lipophosphoglycan -> UDP + glycosylated lipophosphoglycan (product: tetrasaccharide repeats: Glc-Glc-Gal-Man) [Leishmania donovani, Leishmania donovani Indian]
Substrates and products: UDPglucose + lipophosphoglycan -> UDP + glycosylated lipophosphoglycan (lipophosphoglycan from Sudanes L. donovani which is not glycosylated; product: tetrasaccharide repeats: Glc-Glc-Gal-Man) [Leishmania donovani, Leishmania donovani Indian]
Metals and ions: Mg2+ [Leishmania donovani]; Mn2+ [Leishmania donovani]
KM: 0.072 mM for lipophosphoglycan [Leishmania donovani]
Localisation: membrane [Leishmania donovani]
Temperature optimum: 28 °C [Leishmania donovani]

Taguchi, G.; Yazawa, T.; Hayashida, N.; Okazaki, M. Molecular cloning and heterologous expression of novel glucosyltransferases from tobacco cultured cells that have broad substrate specificity and are induced by salicylic acid and auxin (2001), Eur. J. Biochem., 268, 4086-4094.
Organisms: Nicotiana tabacum
Substrates and products: UDP-alpha-D-glucose + 3-hydroxyflavone -> UDP + 3-[(beta-D-glucopyranosyl)oxy]-flavone; UDP-glucose + 3-hydroxycoumarine -> UDP + 3-hydroxycoumaryl beta-D-glucoside; UDP-glucose + formononetin -> UDP + formononetin 7-O-beta-D-glucoside; UDP-glucose + isoscopoletin -> UDP + isoscopoletin beta-D-glucoside; UDP-xylose + 4-methylumbelliferone -> UDP + 4-methylumbelliferyl beta-D-xyloside; UDPglucose + 1-naphthol -> UDP + 1-naphthyl beta-D-glucoside; UDPglucose + 2-naphthol -> UDP + 2-naphthyl beta-D-glucoside; UDPglucose + 4'-hydroxyflavone -> UDP + 4'-hydroxyflavone 4'-beta-D-glucoside; UDPglucose + 4-hydroxycoumarine -> UDP + 4-hydroxycoumaryl beta-D-glucoside; UDPglucose + 4-methylumbelliferone -> UDP + 4-methylumbelliferyl beta-D-glucoside; UDPglucose + 5-hydroxyflavone -> UDP + 5-hydroxyflavone 5-beta-D-glucoside; UDPglucose + 6-hydroxyflavone -> UDP + 6-hydroxyflavone 6-beta-D-glucoside; UDPglucose + 7-hydroxyflavone -> UDP + 7-hydroxyflavone 7-beta-D-glucoside; UDPglucose + caffeic acid -> ?; UDPglucose + daphnetin -> ?; UDPglucose + esculetin -> ?; UDPglucose + ferulic acid -> UDP + 4-O-beta-D-glucopyranosyl-3-methoxycinnamic acid; UDPglucose + kaempferol -> ?; UDPglucose + o-hydroxy-trans-cinnamic acid -> UDP + 2-beta-D-glucopyranosyloxy-trans-cinnamic acid; UDPglucose + p-hydroxycinnamic acid -> UDP + 4-beta-D-glucopyranosyloxy-trans-cinnamic acid; UDPglucose + quercetin -> ?; UDPglucose + salicylic acid -> UDP + 2-(beta-D-glucopyranosyloxy)benzoate; UDPglucose + scopoletin -> UDP + scopoletin beta-D-glucoside (UDPxylose also acts as a weak donor); UDPglucose + umbelliferone -> UDP + umbelliferyl beta-D-glucoside
KM: 0.01 mM for kaempferol; 0.037 mM for UDPglucose; 0.077 mM for 4-Methylumbelliferone; 0.4 mM for UDP-xylose; 1.4 mM for scopoletin
Specific activity: 0.011 µmol/min/mg (UDPxylose as substrate); 0.298 µmol/min/mg (UDPglucose as substrate); 0.354 µmol/min/mg (4-methylumbelliferone as substrate); 0.504 µmol/min/mg (scopoletin as substrate); 1.19 µmol/min/mg (kaempferol as substrate)
Cloning: expression in Escherichia coli

Rausell, C.; Llorca, J.; Real, M.D. Phenobarbital induction of UDP-glucosyltransferase activity in Drosophila melanogaster Meigen (2000), J. Entomol. Sci., 35, 465-473.
Organisms: Drosophila melanogaster
Protein: Meigen larvae and adults
Substrates and products: UDPglucose + 1-naphthol -> UDP + 1-naphthyl beta-D-glucoside; UDPglucose + 2-naphthol -> UDP + 2-naphthyl beta-D-glucoside

Politycka, B. Free and glucosylated phenolics, phenol beta-glucosyltransferase activity and membrane permeability in cucumber roots affected by derivatives of cinnamic and benzoic acids (1997), Acta Physiol. Plant., 19, 311-317.
Organisms: Cucumis sativus
Substrates and products: UDPglucose + phenol -> UDP + phenyl beta-D-glucoside (the enzyme is induced by treating with derivatives of cinnamic acid and benzoic acid as stress factor)
Source tissue: root; seed

Lim, E.K.; Higgins, G.S.; Li, Y.; Bowles, D.J. Regioselectivity of glucosylation of caffeic acid by a UDP-glucose:glucosyltransferase is maintained in planta (2003), Biochem. J., 373, 987-992.
Organisms: Arabidopsis thaliana
Substrates and products: UDP-alpha-D-glucose + quercetin -> UDP + quercetin 3'-O-beta-D-glucoside + quercetin 7-O-beta-D-glucoside + quercetin 7,3'-di-O-beta-D-glucoside; UDP-glucose + caffeic acid -> UDP + caffeoyl 3-O-beta-D-glucoside (specific for the 3-hydroxyl, and not the 4-hydroxyl, position of caffeic acid.); UDP-glucose + isoferulic acid -> UDP + isoferuloyl beta-D-glucoside; UDP-glucose + luteolin -> UDP + luteolin 3'-O-beta-D-glucoside + luteolin 7-O-beta-D-glucoside + luteolin 7,3'-di-O-beta-D-glucoside; UDP-glucose + m-coumaric acid -> UDP + m-coumaroyl beta-D-glucoside; UDP-glucose + o-coumaric acid -> UDP + o-coumaroyl beta-D-glucoside
KM: 0.09 mM for quercetin (pH 7.0, 30°C); 0.12 mM for luteolin (pH 7.0, 30°C); 0.32 mM for caffeic acid (pH 7.0, 30°C); 0.69 mM for m-coumaric acid (pH 7.0, 30°C); 0.8 mM for o-coumaric acid (pH 7.0, 30°C)
Cloning: expressed as a recombinant fusion protein in Escherichia coli. Wide variety of secondary metabolites. Expression of UGT71C1 in transgenic Arabidopsis is driven by the constitutive cauliflower mosaic virus 35 S (CaMV35S) promoter. Nine independent transgenic lines. The level of expression of UGT71C1 is enhanced considerably in several lines, leading to a higher level of the corresponding enzyme activity and a higher level of caffeoyl-3-O-glucoside
Names used: UDP-glucose:glucosyltransferase

Cui, L.; Yao, S.; Dai, X.; Yin, Q.; Liu, Y.; Jiang, X.; Wu, Y.; Qian, Y.; Pang, Y.; Gao, L.; Xia, T. Identification of UDP-glycosyltransferases involved in the biosynthesis of astringent taste compounds in tea (Camellia sinensis) (2016), J. Exp. Bot., 67, 2285-2297 .
Organisms: Camellia sinensis
Protein: A0A125QVX1
Substrates and products: both UDP-Glc and UDP-Gal are used as sugar donors, with UDP-Glc beinng preferred. The highest catalytic activity is observed toward gallic acid among the C6-C1 substrates and toward p-coumaric acid among the C6-C3 substrates; UDP-galactose + sinapic acid -> UDP + sinapoyl 3-O-beta-D-galactoside; UDP-glucose + 4-hydroxybenzoic acid -> UDP + 4-hydroxybenzoyl 3-O-beta-D-glucoside; UDP-glucose + benzoic acid -> UDP + benzoyl 3-O-beta-D-glucoside; UDP-glucose + caffeic acid -> UDP + caffeoyl 3-O-beta-D-glucoside; UDP-glucose + cinnamic acid -> UDP + cinnamoyl beta-D-glucoside; UDP-glucose + ferulic acid -> UDP + feruloyl beta-D-glucoside; UDP-glucose + p-coumaric acid -> UDP + p-coumaroyl 3-O-beta-D-glucoside; UDP-glucose + syringic acid -> UDP + syringoyl 3-O-beta-D-glucoside
Function: physiological function (enzyme is involved in the biosynthesis of astringent compounds)
Source tissue: leaf (highest expression level in young leaf)
pH optimum: 5.5
Temperature optimum: 30 °C
Names used: UGT84A22

Brazier-Hicks, M.; Gershater, M.; Dixon, D.; Edwards, R. Substrate specificity and safener inducibility of the plant UDP-glucose-dependent family 1 glycosyltransferase super-family (2018), Plant Biotechnol. J., 16, 337-348 .
Organisms: Arabidopsis thaliana
Application: analysis (development of a high-throughput assay for screening recombinant UDP-glucose-dependent glycosyltransferases and analysis of the activity with xenobiotics 2,4,5-trichlorophenol, 4-nitrophenol, 2-chloro-4-trifluoromethylphenol, 1-naphthol, triclosan and expression profiling of UDP-glucose-dependent glycosyltransferases following treatment with the herbicide safener fenclorim)